tubulin GTPase
EC 3.6.5.6
Class: Hydrolases > Acting on acid anhydrides > Acting on GTP to facilitate cellular and subcellular movement
Systematic name: GTP phosphohydrolase (microtubule-releasing)

Reaction
  GTP + H2O = GDP + phosphate

Reactions in KEGG
  GTP + H2O <=> GDP + Orthophosphate (R00335)

Substrates
  GTP; H2O

Products
  GDP; phosphate

Comment
  An intrinsic activity of alpha-tubulin involved in tubulin folding, division plane formation in prokaryotic cells and others.

History
  EC 3.6.5.6 created 2000 as EC 3.6.1.51, transferred 2003 to EC 3.6.5.6

References
  Yu XC and Margolin W. Ca2+-mediated GTP-dependent dynamic assembly of bacterial cell division protein FtsZ into asters and polymer networks in vitro. EMBO J 16:5455-63 (1997) PMID:9312004
  Tian G et al. Tubulin folding cofactors as GTPase-activating proteins. GTP hydrolysis and the assembly of the alpha/beta-tubulin heterodimer. J Biol Chem 274:24054-8 (1999) PMID:10446175
  Roychowdhury S et al. G protein alpha subunits activate tubulin GTPase and modulate microtubule polymerization dynamics. J Biol Chem 274:13485-90 (1999) PMID:10224115
